Organism: Xanthomonas oryzae pv. oryzae (strain MAFF 311018)

Sub-pathway: glycine from L-threonine
Step 1 of 2: L-threonine 3-dehydrogenase, gene tdh (XOO3480), UniProt Q2NZP2, EC 1.1.1.103
  L-threonine + NAD(+) = (2S)-2-amino-3-oxobutanoate + NADH + H(+) [RHEA:13161]
  Cofactors: Zn(2+)
  Location: Cytoplasm
  Evidence for the pathway: by sequence model

Pathway: L-threonine degradation via oxydo-reductase pathway (amino-acid degradation) in Xanthomonas oryzae pv. oryzae (strain MAFF 311018).
